Enzyme class EC 1.16.8.-: Oxidoreductases > Oxidizing metal ions > With a flavin as acceptor

Members:

- EC 1.16.8.1: Transferred entry: 2.5.1.17 (corrinoid adenosyltransferase)
